Regulon: RIM101 regulon
Organism: Candida albicans SC5314
Source: YEASTRACT+ (part 2 of 4)
Targets: 4099 genes: 4 with DNA binding evidence, 4099 with expression evidence, 4 with both
Sign: positive means that the factor raises the gene's expression
Systematic name: C1_14340C_A
Product: alkaline-responsive transcriptional regulator

Microarray analysis - wt vs TF mutant (indirect evidence; PMID 18627587). Strain SC5314. Condition: Control 37oC. Genes negatively regulated (1):
C1_02800W_A

Microarray analysis - wt vs TF mutant (indirect evidence; PMID 18627591). Strain SC5314. Condition: Control 37oC. Genes negatively regulated (1):
C5_05250C_A

Microarray analysis - wt vs TF mutant (indirect evidence; PMID 18627592). Strain SC5314. Condition: Control 37oC. Genes negatively regulated (1):
CR_07350W_A

Microarray analysis - wt vs TF mutant (indirect evidence; PMID 18627593). Strain SC5314. Condition: Control 37oC. Genes negatively regulated (1):
RPS27A

Microarray analysis - wt vs TF mutant (indirect evidence; PMID 18627594). Strain SC5314. Condition: Control 37oC. Genes negatively regulated (1):
C3_07590W_A

Microarray analysis - wt vs TF mutant (indirect evidence; PMID 18627595). Strain SC5314. Condition: Control 37oC. Genes negatively regulated (1):
C1_12680W_A

Microarray analysis - wt vs TF mutant (indirect evidence; PMID 18627596). Strain SC5314. Condition: Control 37oC. Genes negatively regulated (1):
DAO2

Microarray analysis - wt vs TF mutant (indirect evidence; PMID 18627597). Strain SC5314. Condition: Control 37oC. Genes negatively regulated (1):
C2_09500W_A

Microarray analysis - wt vs TF mutant (indirect evidence; PMID 18627598). Strain SC5314. Condition: Control 37oC. Genes negatively regulated (1):
C7_01350C_A

Microarray analysis - wt vs TF mutant (indirect evidence; PMID 18627599). Strain SC5314. Condition: Control 37oC. Genes negatively regulated (1):
SDH4

Microarray analysis - wt vs TF mutant (indirect evidence; PMID 18627601). Strain SC5314. Condition: Control 37oC. Genes negatively regulated (1):
C7_02660C_A

Microarray analysis - wt vs TF mutant (indirect evidence; PMID 18627602). Strain SC5314. Condition: Control 37oC. Genes negatively regulated (1):
APT1

Microarray analysis - wt vs TF mutant (indirect evidence; PMID 18627603). Strain SC5314. Condition: Control 37oC. Genes negatively regulated (1):
C5_00030W_A

Microarray analysis - wt vs TF mutant (indirect evidence; PMID 18627604). Strain SC5314. Condition: Control 37oC. Genes negatively regulated (1):
C3_07390C_A

Microarray analysis - wt vs TF mutant (indirect evidence; PMID 18627605). Strain SC5314. Condition: Control 37oC. Genes negatively regulated (1):
NEP1

Microarray analysis - wt vs TF mutant (indirect evidence; PMID 18627606). Strain SC5314. Condition: Control 37oC. Genes negatively regulated (1):
C6_03180C_A

Microarray analysis - wt vs TF mutant (indirect evidence; PMID 18627607). Strain SC5314. Condition: Control 37oC. Genes negatively regulated (1):
C5_01050C_A

Microarray analysis - wt vs TF mutant (indirect evidence; PMID 18627608). Strain SC5314. Condition: Control 37oC. Genes negatively regulated (1):
TOM40

Microarray analysis - wt vs TF mutant (indirect evidence; PMID 18627609). Strain SC5314. Condition: Control 37oC. Genes negatively regulated (1):
VPS22

Microarray analysis - wt vs TF mutant (indirect evidence; PMID 18627610). Strain SC5314. Condition: Control 37oC. Genes negatively regulated (1):
URA5

Microarray analysis - wt vs TF mutant (indirect evidence; PMID 18627611). Strain SC5314. Condition: Control 37oC. Genes negatively regulated (1):
C4_05310W_A

Microarray analysis - wt vs TF mutant (indirect evidence; PMID 18627612). Strain SC5314. Condition: Control 37oC. Genes negatively regulated (1):
C6_02370C_A

Microarray analysis - wt vs TF mutant (indirect evidence; PMID 18627613). Strain SC5314. Condition: Control 37oC. Genes negatively regulated (1):
CSP37

Microarray analysis - wt vs TF mutant (indirect evidence; PMID 18627614). Strain SC5314. Condition: Control 37oC. Genes negatively regulated (1):
SSC1

Microarray analysis - wt vs TF mutant (indirect evidence; PMID 18627615). Strain SC5314. Condition: Control 37oC. Genes negatively regulated (1):
C3_04620C_A

Microarray analysis - wt vs TF mutant (indirect evidence; PMID 18627616). Strain SC5314. Condition: Control 37oC. Genes negatively regulated (1):
C1_06070W_A

Microarray analysis - wt vs TF mutant (indirect evidence; PMID 18627617). Strain SC5314. Condition: Control 37oC. Genes negatively regulated (1):
C1_03540C_A

Microarray analysis - wt vs TF mutant (indirect evidence; PMID 18627618). Strain SC5314. Condition: Control 37oC. Genes negatively regulated (1):
C2_07220W_A

Microarray analysis - wt vs TF mutant (indirect evidence; PMID 18627619). Strain SC5314. Condition: Control 37oC. Genes negatively regulated (1):
YHM1

Microarray analysis - wt vs TF mutant (indirect evidence; PMID 18627620). Strain SC5314. Condition: Control 37oC. Genes negatively regulated (1):
CR_03600C_A

Microarray analysis - wt vs TF mutant (indirect evidence; PMID 18627621). Strain SC5314. Condition: Control 37oC. Genes negatively regulated (1):
MRPL40

Microarray analysis - wt vs TF mutant (indirect evidence; PMID 18627622). Strain SC5314. Condition: Control 37oC. Genes negatively regulated (1):
C1_03830C_A

Microarray analysis - wt vs TF mutant (indirect evidence; PMID 18627623). Strain SC5314. Condition: Control 37oC. Genes negatively regulated (1):
IMG2

Microarray analysis - wt vs TF mutant (indirect evidence; PMID 18627624). Strain SC5314. Condition: Control 37oC. Genes negatively regulated (1):
REX2

Microarray analysis - wt vs TF mutant (indirect evidence; PMID 18627625). Strain SC5314. Condition: Control 37oC. Genes negatively regulated (1):
C1_12610W_A

Microarray analysis - wt vs TF mutant (indirect evidence; PMID 18627626). Strain SC5314. Condition: Control 37oC. Genes negatively regulated (1):
RCE1

Microarray analysis - wt vs TF mutant (indirect evidence; PMID 18627627). Strain SC5314. Condition: Control 37oC. Genes negatively regulated (1):
C4_04130W_A

Microarray analysis - wt vs TF mutant (indirect evidence; PMID 18627628). Strain SC5314. Condition: Control 37oC. Genes negatively regulated (1):
IDP1

Microarray analysis - wt vs TF mutant (indirect evidence; PMID 18627629). Strain SC5314. Condition: Control 37oC. Genes negatively regulated (1):
C4_04560C_A

Microarray analysis - wt vs TF mutant (indirect evidence; PMID 18627630). Strain SC5314. Condition: Control 37oC. Genes negatively regulated (1):
C2_02360C_A

Microarray analysis - wt vs TF mutant (indirect evidence; PMID 18627631). Strain SC5314. Condition: Control 37oC. Genes negatively regulated (1):
C2_06890C_A

Microarray analysis - wt vs TF mutant (indirect evidence; PMID 18627632). Strain SC5314. Condition: Control 37oC. Genes negatively regulated (1):
C2_04730W_A

Microarray analysis - wt vs TF mutant (indirect evidence; PMID 18627633). Strain SC5314. Condition: Control 37oC. Genes negatively regulated (1):
MRPL27

Microarray analysis - wt vs TF mutant (indirect evidence; PMID 18627634). Strain SC5314. Condition: Control 37oC. Genes negatively regulated (1):
PRP40

Microarray analysis - wt vs TF mutant (indirect evidence; PMID 18627635). Strain SC5314. Condition: Control 37oC. Genes negatively regulated (1):
C7_02120C_A

Microarray analysis - wt vs TF mutant (indirect evidence; PMID 18627636). Strain SC5314. Condition: Control 37oC. Genes negatively regulated (1):
BAT21

Microarray analysis - wt vs TF mutant (indirect evidence; PMID 18627637). Strain SC5314. Condition: Control 37oC. Genes negatively regulated (1):
MSS51

Microarray analysis - wt vs TF mutant (indirect evidence; PMID 18627638). Strain SC5314. Condition: Control 37oC. Genes negatively regulated (1):
PUS7

Microarray analysis - wt vs TF mutant (indirect evidence; PMID 18627639). Strain SC5314. Condition: Control 37oC. Genes negatively regulated (1):
C5_03850W_A

Microarray analysis - wt vs TF mutant (indirect evidence; PMID 18627640). Strain SC5314. Condition: Control 37oC. Genes negatively regulated (1):
C7_02100W_A

Microarray analysis - wt vs TF mutant (indirect evidence; PMID 18627641). Strain SC5314. Condition: Control 37oC. Genes negatively regulated (1):
C2_02710C_A

Microarray analysis - wt vs TF mutant (indirect evidence; PMID 18627642). Strain SC5314. Condition: Control 37oC. Genes negatively regulated (1):
C1_07060C_A

Microarray analysis - wt vs TF mutant (indirect evidence; PMID 18627643). Strain SC5314. Condition: Control 37oC. Genes negatively regulated (1):
LPG20

Microarray analysis - wt vs TF mutant (indirect evidence; PMID 18627644). Strain SC5314. Condition: Control 37oC. Genes negatively regulated (1):
STP1

Microarray analysis - wt vs TF mutant (indirect evidence; PMID 18627645). Strain SC5314. Condition: Control 37oC. Genes negatively regulated (1):
C2_07800W_A

Microarray analysis - wt vs TF mutant (indirect evidence; PMID 18627646). Strain SC5314. Condition: Control 37oC. Genes negatively regulated (1):
C5_04390C_A

Microarray analysis - wt vs TF mutant (indirect evidence; PMID 18627647). Strain SC5314. Condition: Control 37oC. Genes negatively regulated (1):
C5_01420W_A

Microarray analysis - wt vs TF mutant (indirect evidence; PMID 18627648). Strain SC5314. Condition: Control 37oC. Genes negatively regulated (1):
C6_03730C_A

Microarray analysis - wt vs TF mutant (indirect evidence; PMID 18627649). Strain SC5314. Condition: Control 37oC. Genes negatively regulated (1):
C3_01440C_A

Microarray analysis - wt vs TF mutant (indirect evidence; PMID 18627650). Strain SC5314. Condition: Control 37oC. Genes negatively regulated (1):
CR_02700W_A

Microarray analysis - wt vs TF mutant (indirect evidence; PMID 18627651). Strain SC5314. Condition: Control 37oC. Genes negatively regulated (1):
C6_03950C_A

Microarray analysis - wt vs TF mutant (indirect evidence; PMID 18627652). Strain SC5314. Condition: Control 37oC. Genes negatively regulated (1):
RPC40

Microarray analysis - wt vs TF mutant (indirect evidence; PMID 18627653). Strain SC5314. Condition: Control 37oC. Genes negatively regulated (1):
FCY23

Microarray analysis - wt vs TF mutant (indirect evidence; PMID 18627654). Strain SC5314. Condition: Control 37oC. Genes negatively regulated (1):
C6_01980C_A

Microarray analysis - wt vs TF mutant (indirect evidence; PMID 18627655). Strain SC5314. Condition: Control 37oC. Genes negatively regulated (1):
SUI2

Microarray analysis - wt vs TF mutant (indirect evidence; PMID 18627656). Strain SC5314. Condition: Control 37oC. Genes negatively regulated (1):
CR_08400C_A

Microarray analysis - wt vs TF mutant (indirect evidence; PMID 18627657). Strain SC5314. Condition: Control 37oC. Genes negatively regulated (1):
DOT5

Microarray analysis - wt vs TF mutant (indirect evidence; PMID 18627658). Strain SC5314. Condition: Control 37oC. Genes negatively regulated (1):
CR_10470C_A

Microarray analysis - wt vs TF mutant (indirect evidence; PMID 18627659). Strain SC5314. Condition: Control 37oC. Genes negatively regulated (1):
CR_01370C_A

Microarray analysis - wt vs TF mutant (indirect evidence; PMID 18627660). Strain SC5314. Condition: Control 37oC. Genes negatively regulated (1):
MNN24

Microarray analysis - wt vs TF mutant (indirect evidence; PMID 18627661). Strain SC5314. Condition: Control 37oC. Genes negatively regulated (1):
SOU2

Microarray analysis - wt vs TF mutant (indirect evidence; PMID 18627662). Strain SC5314. Condition: Control 37oC. Genes negatively regulated (1):
PAM18

Microarray analysis - wt vs TF mutant (indirect evidence; PMID 18627663). Strain SC5314. Condition: Control 37oC. Genes negatively regulated (1):
ZCF3

Microarray analysis - wt vs TF mutant (indirect evidence; PMID 18627664). Strain SC5314. Condition: Control 37oC. Genes negatively regulated (1):
C6_02560W_A

Microarray analysis - wt vs TF mutant (indirect evidence; PMID 18627665). Strain SC5314. Condition: Control 37oC. Genes negatively regulated (1):
SSA2

Microarray analysis - wt vs TF mutant (indirect evidence; PMID 18627666). Strain SC5314. Condition: Control 37oC. Genes negatively regulated (1):
C1_04600C_A

Microarray analysis - wt vs TF mutant (indirect evidence; PMID 18627667). Strain SC5314. Condition: Control 37oC. Genes negatively regulated (1):
GLX3

Microarray analysis - wt vs TF mutant (indirect evidence; PMID 18627668). Strain SC5314. Condition: Control 37oC. Genes negatively regulated (1):
C1_06840C_A

Microarray analysis - wt vs TF mutant (indirect evidence; PMID 18627669). Strain SC5314. Condition: Control 37oC. Genes negatively regulated (1):
C7_03030W_A

Microarray analysis - wt vs TF mutant (indirect evidence; PMID 18627670). Strain SC5314. Condition: Control 37oC. Genes negatively regulated (1):
TIM8

Microarray analysis - wt vs TF mutant (indirect evidence; PMID 18627671). Strain SC5314. Condition: Control 37oC. Genes negatively regulated (1):
C7_01380W_A

Microarray analysis - wt vs TF mutant (indirect evidence; PMID 18627672). Strain SC5314. Condition: Control 37oC. Genes negatively regulated (1):
C5_04290C_A

Microarray analysis - wt vs TF mutant (indirect evidence; PMID 18627673). Strain SC5314. Condition: Control 37oC. Genes negatively regulated (1):
C5_04530W_A

Microarray analysis - wt vs TF mutant (indirect evidence; PMID 18627674). Strain SC5314. Condition: Control 37oC. Genes negatively regulated (1):
C3_00340W_A

Microarray analysis - wt vs TF mutant (indirect evidence; PMID 18627675). Strain SC5314. Condition: Control 37oC. Genes negatively regulated (1):
C4_06710W_A

Microarray analysis - wt vs TF mutant (indirect evidence; PMID 18627676). Strain SC5314. Condition: Control 37oC. Genes negatively regulated (1):
C4_03730C_A

Microarray analysis - wt vs TF mutant (indirect evidence; PMID 18627677). Strain SC5314. Condition: Control 37oC. Genes negatively regulated (1):
THR4

Microarray analysis - wt vs TF mutant (indirect evidence; PMID 18627678). Strain SC5314. Condition: Control 37oC. Genes negatively regulated (1):
C6_02420W_A

Microarray analysis - wt vs TF mutant (indirect evidence; PMID 18627679). Strain SC5314. Condition: Control 37oC. Genes negatively regulated (1):
C4_05850C_A

Microarray analysis - wt vs TF mutant (indirect evidence; PMID 18627680). Strain SC5314. Condition: Control 37oC. Genes negatively regulated (1):
CR_09310W_A

Microarray analysis - wt vs TF mutant (indirect evidence; PMID 18627681). Strain SC5314. Condition: Control 37oC. Genes negatively regulated (1):
C6_01210W_A

Microarray analysis - wt vs TF mutant (indirect evidence; PMID 18627683). Strain SC5314. Condition: Control 37oC. Genes negatively regulated (1):
MRPL6

Microarray analysis - wt vs TF mutant (indirect evidence; PMID 18627684). Strain SC5314. Condition: Control 37oC. Genes negatively regulated (1):
SCO1

Microarray analysis - wt vs TF mutant (indirect evidence; PMID 18627685). Strain SC5314. Condition: Control 37oC. Genes negatively regulated (1):
SUV3

Microarray analysis - wt vs TF mutant (indirect evidence; PMID 18627686). Strain SC5314. Condition: Control 37oC. Genes negatively regulated (1):
CR_06850C_A

Microarray analysis - wt vs TF mutant (indirect evidence; PMID 18627687). Strain SC5314. Condition: Control 37oC. Genes negatively regulated (1):
MET10

Microarray analysis - wt vs TF mutant (indirect evidence; PMID 18627688). Strain SC5314. Condition: Control 37oC. Genes negatively regulated (1):
CR_00570W_A

Microarray analysis - wt vs TF mutant (indirect evidence; PMID 18627689). Strain SC5314. Condition: Control 37oC. Genes negatively regulated (1):
C1_01950C_A

Microarray analysis - wt vs TF mutant (indirect evidence; PMID 18627690). Strain SC5314. Condition: Control 37oC. Genes negatively regulated (1):
C3_01850W_A

Microarray analysis - wt vs TF mutant (indirect evidence; PMID 18627691). Strain SC5314. Condition: Control 37oC. Genes negatively regulated (1):
C7_01020C_A

Microarray analysis - wt vs TF mutant (indirect evidence; PMID 18627692). Strain SC5314. Condition: Control 37oC. Genes negatively regulated (1):
BAT22

Microarray analysis - wt vs TF mutant (indirect evidence; PMID 18627694). Strain SC5314. Condition: Control 37oC. Genes negatively regulated (1):
DUR3

Microarray analysis - wt vs TF mutant (indirect evidence; PMID 18627695). Strain SC5314. Condition: Control 37oC. Genes negatively regulated (1):
MRP2

Microarray analysis - wt vs TF mutant (indirect evidence; PMID 18627696). Strain SC5314. Condition: Control 37oC. Genes negatively regulated (1):
EMF1

Microarray analysis - wt vs TF mutant (indirect evidence; PMID 18627697). Strain SC5314. Condition: Control 37oC. Genes negatively regulated (1):
MET18

Microarray analysis - wt vs TF mutant (indirect evidence; PMID 18627698). Strain SC5314. Condition: Control 37oC. Genes negatively regulated (1):
LYS22

Microarray analysis - wt vs TF mutant (indirect evidence; PMID 18627699). Strain SC5314. Condition: Control 37oC. Genes negatively regulated (1):
TTR1

Microarray analysis - wt vs TF mutant (indirect evidence; PMID 18627700). Strain SC5314. Condition: Control 37oC. Genes negatively regulated (1):
C2_08160C_A

Microarray analysis - wt vs TF mutant (indirect evidence; PMID 18627701). Strain SC5314. Condition: Control 37oC. Genes negatively regulated (1):
C2_05640W_A

Microarray analysis - wt vs TF mutant (indirect evidence; PMID 18627702). Strain SC5314. Condition: Control 37oC. Genes negatively regulated (1):
DAL81

Microarray analysis - wt vs TF mutant (indirect evidence; PMID 18627703). Strain SC5314. Condition: Control 37oC. Genes negatively regulated (1):
C1_08520C_A

Microarray analysis - wt vs TF mutant (indirect evidence; PMID 18627704). Strain SC5314. Condition: Control 37oC. Genes negatively regulated (1):
C5_00130C_A

Microarray analysis - wt vs TF mutant (indirect evidence; PMID 18627705). Strain SC5314. Condition: Control 37oC. Genes negatively regulated (1):
LEU4

Microarray analysis - wt vs TF mutant (indirect evidence; PMID 18627706). Strain SC5314. Condition: Control 37oC. Genes negatively regulated (1):
CR_10280W_A

Microarray analysis - wt vs TF mutant (indirect evidence; PMID 18627707). Strain SC5314. Condition: Control 37oC. Genes negatively regulated (1):
SAM2

Microarray analysis - wt vs TF mutant (indirect evidence; PMID 18627708). Strain SC5314. Condition: Control 37oC. Genes negatively regulated (1):
C5_00820W_A

Microarray analysis - wt vs TF mutant (indirect evidence; PMID 18627709). Strain SC5314. Condition: Control 37oC. Genes negatively regulated (1):
MRP7

Microarray analysis - wt vs TF mutant (indirect evidence; PMID 18627710). Strain SC5314. Condition: Control 37oC. Genes negatively regulated (1):
EGD2

Microarray analysis - wt vs TF mutant (indirect evidence; PMID 18627711). Strain SC5314. Condition: Control 37oC. Genes negatively regulated (1):
LEU2

Microarray analysis - wt vs TF mutant (indirect evidence; PMID 18627712). Strain SC5314. Condition: Control 37oC. Genes negatively regulated (1):
C3_04210W_A

Microarray analysis - wt vs TF mutant (indirect evidence; PMID 18627713). Strain SC5314. Condition: Control 37oC. Genes negatively regulated (1):
GDS1

Microarray analysis - wt vs TF mutant (indirect evidence; PMID 18627714). Strain SC5314. Condition: Control 37oC. Genes negatively regulated (1):
MET14

Microarray analysis - wt vs TF mutant (indirect evidence; PMID 18627715). Strain SC5314. Condition: Control 37oC. Genes negatively regulated (1):
C2_07760W_A

Microarray analysis - wt vs TF mutant (indirect evidence; PMID 18627716). Strain SC5314. Condition: Control 37oC. Genes negatively regulated (1):
TIM10

Microarray analysis - wt vs TF mutant (indirect evidence; PMID 18627717). Strain SC5314. Condition: Control 37oC. Genes negatively regulated (1):
SAH1

Microarray analysis - wt vs TF mutant (indirect evidence; PMID 18627718). Strain SC5314. Condition: Control 37oC. Genes negatively regulated (1):
HRT2

Microarray analysis - wt vs TF mutant (indirect evidence; PMID 18627719). Strain SC5314. Condition: Control 37oC. Genes negatively regulated (1):
AMO2

Microarray analysis - wt vs TF mutant (indirect evidence; PMID 18627720). Strain SC5314. Condition: Control 37oC. Genes negatively regulated (1):
C3_03440C_A

Microarray analysis - wt vs TF mutant (indirect evidence; PMID 18627721). Strain SC5314. Condition: Control 37oC. Genes negatively regulated (1):
JEN2

Microarray analysis - wt vs TF mutant (indirect evidence; PMID 18627722). Strain SC5314. Condition: Control 37oC. Genes negatively regulated (1):
TOM6

Microarray analysis - wt vs TF mutant (indirect evidence; PMID 18627723). Strain SC5314. Condition: Control 37oC. Genes negatively regulated (1):
C7_01390W_A

Microarray analysis - wt vs TF mutant (indirect evidence; PMID 18627724). Strain SC5314. Condition: Control 37oC. Genes negatively regulated (1):
PHO113

Microarray analysis - wt vs TF mutant (indirect evidence; PMID 18627725). Strain SC5314. Condition: Control 37oC. Genes negatively regulated (1):
C4_00530C_A

Microarray analysis - wt vs TF mutant (indirect evidence; PMID 18627726). Strain SC5314. Condition: Control 37oC. Genes negatively regulated (1):
CR_10200W_A

Microarray analysis - wt vs TF mutant (indirect evidence; PMID 18627727). Strain SC5314. Condition: Control 37oC. Genes negatively regulated (1):
C4_04190C_A

Microarray analysis - wt vs TF mutant (indirect evidence; PMID 18627728). Strain SC5314. Condition: Control 37oC. Genes negatively regulated (1):
C1_04470C_A

Microarray analysis - wt vs TF mutant (indirect evidence; PMID 18627729). Strain SC5314. Condition: Control 37oC. Genes negatively regulated (1):
GCY1

Microarray analysis - wt vs TF mutant (indirect evidence; PMID 18627730). Strain SC5314. Condition: Control 37oC. Genes negatively regulated (1):
C2_09820W_A

Microarray analysis - wt vs TF mutant (indirect evidence; PMID 18627731). Strain SC5314. Condition: Control 37oC. Genes negatively regulated (1):
C2_07630C_A

Microarray analysis - wt vs TF mutant (indirect evidence; PMID 18627732). Strain SC5314. Condition: Control 37oC. Genes negatively regulated (1):
CRZ2

Microarray analysis - wt vs TF mutant (indirect evidence; PMID 18627733). Strain SC5314. Condition: Control 37oC. Genes negatively regulated (1):
MNN1

Microarray analysis - wt vs TF mutant (indirect evidence; PMID 18627734). Strain SC5314. Condition: Control 37oC. Genes negatively regulated (1):
MET3

Microarray analysis - wt vs TF mutant (indirect evidence; PMID 18627735). Strain SC5314. Condition: Control 37oC. Genes negatively regulated (1):
C6_02480W_A

Microarray analysis - wt vs TF mutant (indirect evidence; PMID 18627736). Strain SC5314. Condition: Control 37oC. Genes negatively regulated (1):
C6_01870C_A

Microarray analysis - wt vs TF mutant (indirect evidence; PMID 18627737). Strain SC5314. Condition: Control 37oC. Genes negatively regulated (1):
MNN15

Microarray analysis - wt vs TF mutant (indirect evidence; PMID 18627738). Strain SC5314. Condition: Control 37oC. Genes negatively regulated (1):
MNN42

Microarray analysis - wt vs TF mutant (indirect evidence; PMID 18627739). Strain SC5314. Condition: Control 37oC. Genes negatively regulated (1):
FET99

Microarray analysis - wt vs TF mutant (indirect evidence; PMID 18627740). Strain SC5314. Condition: Control 37oC. Genes negatively regulated (1):
SMF11

Microarray analysis - wt vs TF mutant (indirect evidence; PMID 18627741). Strain SC5314. Condition: Control 37oC. Genes negatively regulated (1):
PRE1

Microarray analysis - wt vs TF mutant (indirect evidence; PMID 18627742). Strain SC5314. Condition: Control 37oC. Genes negatively regulated (1):
RBR2

Microarray analysis - wt vs TF mutant (indirect evidence; PMID 18627743). Strain SC5314. Condition: Control 37oC. Genes negatively regulated (1):
RBR1

Microarray analysis - wt vs TF mutant (indirect evidence; PMID 18627744). Strain SC5314. Condition: Control 37oC. Genes negatively regulated (1):
HIS1

lacZ - wt vs TF mutant (indirect evidence; PMID 19076241). Strain SC5314. Condition: Iron limitation. Genes positively regulated (1):
FRP1

lacZ - wt vs TF mutant (indirect evidence; PMID 19076241). Strain SC5314. Condition: Alkaline pH (8.0). Genes positively regulated (1):
FRP1

RT-PCR - wt vs TF mutant (indirect evidence; PMID 19230847). Strain SC5314. Condition: Alkaline pH (7.5). Genes positively regulated (1):
PHR1

RT-PCR - wt vs TF mutant (indirect evidence; PMID 19230847). Strain SC5314. Condition: Alkaline pH (7.5). Genes negatively regulated (1):
PHR2

RT-PCR - wt vs TF mutant (indirect evidence; PMID 21457451). Strain SC5314. Condition: Alkaline pH (8.0). Genes positively regulated (3):
CCH1, MID1, YVC1

lacZ - wt vs TF mutant (indirect evidence; PMID 21457451). Strain SC5314. Condition: Alkaline pH (8.0). Genes positively regulated (1):
PHO89

RT-PCR - wt vs TF mutant (indirect evidence; PMID 22427429). Strain SC5314. Condition: Acidic pH (4.0). Genes negatively regulated (1):
RIM8

RT-PCR - wt vs TF mutant (indirect evidence; PMID 22427429). Strain SC5314. Condition: Alkaline pH (8.0). Genes negatively regulated (1):
RIM8

RT-PCR - wt vs TF mutant (indirect evidence; PMID 24006479). Strain SC5314. Condition: Mice peritoneal fluid (48h). Genes positively regulated (25):
ALS1, ALS3, CDC10, CHT2, CIT1, CSA1, DDR48, ECE1, ENA2, FRP2, HTA2, HWP1, HYR1, IHD1, PGA7, PHO89, PHR1, PLB5, RBT5, RIM101, SAP4, SAP5, SAP6, SOD5, ZRT101

RT-PCR - wt vs TF mutant (indirect evidence; PMID 24006504). Strain SC5314. Condition: Mice peritoneal fluid (48h). Genes positively regulated (1):
SGA1

RT-PCR - wt vs TF mutant (indirect evidence; PMID 24006505). Strain SC5314. Condition: Mice peritoneal fluid (48h). Genes positively regulated (1):
FAV2

RT-PCR - wt vs TF mutant (indirect evidence; PMID 24006506). Strain SC5314. Condition: Mice peritoneal fluid (48h). Genes positively regulated (1):
HTA1

RT-PCR - wt vs TF mutant (indirect evidence; PMID 24006507). Strain SC5314. Condition: Mice peritoneal fluid (48h). Genes positively regulated (1):
PIL1

RT-PCR - wt vs TF mutant (indirect evidence; PMID 24006508). Strain SC5314. Condition: Mice peritoneal fluid (48h). Genes positively regulated (1):
CSH1

RT-PCR - wt vs TF mutant (indirect evidence; PMID 24006509). Strain SC5314. Condition: Mice peritoneal fluid (48h). Genes positively regulated (1):
RCT1

RT-PCR - wt vs TF mutant (indirect evidence; PMID 24006510). Strain SC5314. Condition: Mice peritoneal fluid (48h). Genes positively regulated (1):
SOD4

RT-PCR - wt vs TF mutant (indirect evidence; PMID 24006511). Strain SC5314. Condition: Mice peritoneal fluid (48h). Genes positively regulated (1):
ARP3

RT-PCR - wt vs TF mutant (indirect evidence; PMID 24006512). Strain SC5314. Condition: Mice peritoneal fluid (48h). Genes negatively regulated (1):
RBR1

RT-PCR - wt vs TF mutant (indirect evidence; PMID 24006513). Strain SC5314. Condition: Mice peritoneal fluid (48h). Genes negatively regulated (1):
RBR2

RT-PCR - wt vs TF mutant (indirect evidence; PMID 24006514). Strain SC5314. Condition: Mice peritoneal fluid (48h). Genes negatively regulated (1):
NRG1

RT-PCR - wt vs TF mutant (indirect evidence; PMID 24006515). Strain SC5314. Condition: Mice peritoneal fluid (48h). Genes negatively regulated (1):
HSP104

RT-PCR - wt vs TF mutant (indirect evidence; PMID 24006516). Strain SC5314. Condition: Mice peritoneal fluid (48h). Genes negatively regulated (1):
TYE7

RT-PCR - wt vs TF mutant (indirect evidence; PMID 24006517). Strain SC5314. Condition: Mice peritoneal fluid (48h). Genes negatively regulated (1):
ACE2

RT-PCR - wt vs TF mutant (indirect evidence; PMID 24006518). Strain SC5314. Condition: Mice peritoneal fluid (48h). Genes negatively regulated (1):
HSP70

RT-PCR - wt vs TF mutant (indirect evidence; PMID 24006519). Strain SC5314. Condition: Mice peritoneal fluid (48h). Genes negatively regulated (1):
C6_03370W_A

RT-PCR - wt vs TF mutant (indirect evidence; PMID 24006520). Strain SC5314. Condition: Mice peritoneal fluid (48h). Genes negatively regulated (1):
ZRT3

RT-PCR - wt vs TF mutant (indirect evidence; PMID 24006521). Strain SC5314. Condition: Mice peritoneal fluid (48h). Genes negatively regulated (1):
C1_05160C_A

RT-PCR - wt vs TF mutant (indirect evidence; PMID 24006522). Strain SC5314. Condition: Mice peritoneal fluid (48h). Genes negatively regulated (1):
DAK2

RT-PCR - wt vs TF mutant (indirect evidence; PMID 24006523). Strain SC5314. Condition: Mice peritoneal fluid (48h). Genes negatively regulated (1):
HGT7

RT-PCR - wt vs TF mutant (indirect evidence; PMID 24006524). Strain SC5314. Condition: Mice peritoneal fluid (48h). Genes negatively regulated (1):
ENA21

RT-PCR - wt vs TF mutant (indirect evidence; PMID 24006525). Strain SC5314. Condition: Mice peritoneal fluid (48h). Genes negatively regulated (1):
C5_03510C_A

RT-PCR - wt vs TF mutant (indirect evidence; PMID 24006526). Strain SC5314. Condition: Mice peritoneal fluid (48h). Genes negatively regulated (1):
MAE1

RT-PCR - wt vs TF mutant (indirect evidence; PMID 24006527). Strain SC5314. Condition: Mice peritoneal fluid (48h). Genes negatively regulated (1):
CAP1

Microarray analysis - wt vs TF mutant (indirect evidence; PMID 25609092). Strain SC5314. Condition: GlcNAc. Genes negatively regulated (8):
ALS3, DAC1, HGC1, HWP1, HXK1, NGT1, RBT1, UME6

Microarray analysis - wt vs TF mutant (indirect evidence; PMID 25609092). Strain SC5314. Condition: GlcNAc. Genes positively regulated (3):
SAP4, SAP5, SAP6

RT-PCR - wt vs TF mutant (indirect evidence; PMID 25609103). Strain SC5314. Condition: GlcNAc. Genes positively regulated (1):
ECE1

Microarray analysis - wt vs TF mutant (indirect evidence; PMID 25609103). Strain SC5314. Condition: GlcNAc. Genes negatively regulated (1):
NAG1

Microarray analysis - wt vs TF mutant (indirect evidence; PMID 25609104). Strain SC5314. Condition: GlcNAc. Genes negatively regulated (1):
GIG1

RT-PCR - wt vs TF mutant (indirect evidence; PMID 25609104). Strain SC5314. Condition: GlcNAc. Genes positively regulated (1):
HWP1

NanoString wt vs TF mutant (indirect evidence; PMID 25693184). Strain SC5314. Condition: Kidney 24h. Genes negatively regulated (12):
AOX2, C2_07630C_A, C6_04420W_A, FDH1, GAP2, GCA2, PHR2, PIR1, RBR1, RBR2, RTA3, SCW4
